Module: Betacyanin biosynthesis, L-tyrosine => amaranthin
KEGG module M00961
Class: Pathway modules > Biosynthesis of other secondary metabolites > Biosynthesis of phytochemical compounds

[Reaction steps]
Step 1: L-Tyrosine => 3,4-Dihydroxy-L-phenylalanine. L-Tyrosine + NADPH + Oxygen + H+ <=> 3,4-Dihydroxy-L-phenylalanine + NADP+ + H2O (R13031, EC 1.14.-.-); catalysed by tyrosine hydroxylase / L-DOPA oxygenase (CYP76AD1, K26037).
Step 2: 3,4-Dihydroxy-L-phenylalanine => 4,5-seco-Dopa. 3,4-Dihydroxy-L-phenylalanine + Oxygen <=> 4,5-seco-Dopa (R08836, EC 1.13.11.-); catalysed by 4,5-DOPA dioxygenase extradiol (DODA, K15777). Genes: Arabidopsis LigB; E. coli ygiD.
Step 3: 4,5-seco-Dopa => Betalamic acid. 4,5-seco-Dopa <=> Betalamic acid + H2O (R08837).
Step 4: From the product of step 1: 3,4-Dihydroxy-L-phenylalanine => 2-Carboxy-2,3-dihydro-5,6-dihydroxyindole. 3,4-Dihydroxy-L-phenylalanine + NADPH + Oxygen + H+ <=> 2-Carboxy-2,3-dihydro-5,6-dihydroxyindole + NADP+ + 2 H2O (R13032, EC 1.14.-.-); catalysed by tyrosine hydroxylase / L-DOPA oxygenase (CYP76AD1, K26037).
Step 5: 2-Carboxy-2,3-dihydro-5,6-dihydroxyindole + Betalamic acid => Betanidin. 2-Carboxy-2,3-dihydro-5,6-dihydroxyindole + Betalamic acid <=> Betanidin + H2O (R08821).
Step 6: Betanidin => Betanin. Betanidin + UDP-glucose <=> Betanin + UDP (R08822, EC 2.4.1.-); catalysed by betanidin 5-O-glucosyltransferase (K15774).
Step 7: From the product of step 4: 2-Carboxy-2,3-dihydro-5,6-dihydroxyindole => cyclo-Dopa 5-O-glucoside. 2-Carboxy-2,3-dihydro-5,6-dihydroxyindole + UDP-glucose <=> cyclo-Dopa 5-O-glucoside + UDP (R08816, EC 2.4.1.-); catalysed by cyclo-DOPA 5-O-glucosyltransferase (CDOPA5GT, K15776).
Step 8: cyclo-Dopa 5-O-glucoside + Betalamic acid => Betanin. cyclo-Dopa 5-O-glucoside + Betalamic acid <=> Betanin + H2O (R08820).
Step 9: Betanin => Amaranthin. Betanin + UDP-glucuronate <=> Amaranthin + UDP (R08824, EC 2.4.1.-); catalysed by amaranthin synthetase (AMASY1, K26038).

[Required orthologs, block by block]
Step 1: tyrosine hydroxylase / L-DOPA oxygenase (CYP76AD1, K26037)
Step 2: 4,5-DOPA dioxygenase extradiol (DODA, K15777)
Step 3: cyclo-DOPA 5-O-glucosyltransferase (CDOPA5GT, K15776) or betanidin 5-O-glucosyltransferase (K15774)
Step 4: amaranthin synthetase (AMASY1, K26038)

[Logical definition]
K26037 K15777 (K15776,K15774) K26038

[Organisms with the complete set]
5 genomes: Plants 5
Including Beta vulgaris (sugar beet), Spinacia oleracea (spinach), Chenopodium quinoa (quinoa), Amaranthus tricolor (tampala), Silene latifolia (white campion)

[Pathways]
Betalain biosynthesis (map00965)
Metabolic pathways (map01100)
Biosynthesis of secondary metabolites (map01110)

[References]
Polturak G and Aharoni A. "La Vie en Rose": Biosynthesis, Sources, and Applications of Betalain Pigments. Mol Plant 11:7-22 (2018) doi:10.1016/j.molp.2017.10.008
Imamura T et al. Isolation of amaranthin synthetase from Chenopodium quinoa and construction of an amaranthin production system using suspension-cultured tobacco BY-2 cells. Plant Biotechnol J 17:969-981 (2019) doi:10.1111/pbi.13032
